Organism: Escherichia coli K-12
EC: 3.5.1.16
Copies in the complex: 2

Function:
Involved in zinc ion binding. Displays a broad specificity and can also deacylate substrates such as acetylarginine, acetylhistidine or acetylglutamate semialdehyde.

Reactions catalysed:
N-Acetyl-L-glutamate 5-semialdehyde + L-Glutamic acid => Oxoglutaric acid + N-Acetylornithine
N-Acetylornithine + Water => Acetic acid + L-Ornithine monochlorohydrate/ornithine
N-Acetylornithine + Water => Ornithine + Acetic acid

Enzyme or complex: acetylornithine deacetylase (Acetylornithine deacetylase, argE, UniProt P23908)